Organism: Homo sapiens
Type: enzyme
General function: Involved in acetyltransferase activity
Domains: Acetyltransf_2 (PF00797)

Reactions
Acetyl-CoA+an arylamine = Coenzyme A+an N-acetylarylamine (experimental data)
Paraxanthine = 5-Acetylamino-6-formylamino-3-methyluracil (experimental data; R07940)
reaction R08036 (experimental data)
reaction R08248 (experimental data)
reaction R08250 (experimental data)

Associated metabolites
3-Aminosalicylic acid

Gene Ontology
Function: catalytic activity; transferase activity; transferase activity, transferring acyl groups; transferase activity, transferring acyl groups other than amino-acyl groups; acyltransferase activity; acetyltransferase activity
Process: metabolic process

References
PMID 18304320

Protein: Arylamine N-acetyltransferase 2 (gene NAT2, UniProt A9X854, HMDBP11516, locus 8p22)